Slc27a4, solute carrier family 27 (fatty acid transporter), member 4 (Mus musculus)

Lipid-related gene in the LIPID MAPS Proteome Database (LMP004199). Gene ID 26569. UniProt Q91VE0.

Synonyms: BB144259; FATP4
Alternate names: long-chain fatty acid transport protein 4; FATP-4; fatty acid transport protein 4; solute carrier family 27 member 4
Map Location: 2 B 2 20.64 cM
EC Number: 6.2.1.-
Disease: Note=Defects in Slc27a4 are the cause of wrinkle-free (wrfr) phenotype. It is a spontaneous, autosomal recessive mutation resulting in very tight, thick skin and is secondary characterized by severe breathing difficulties. Mice die shortly after birth. This phenotype is similar to human restrictive dermopathy, a very rare human genetic disorder. {ECO:0000269 PubMed:12697906}.
Function: Involved in translocation of long-chain fatty acids (LFCA) across the plasma membrane. Appears to be the principal fatty acid transporter in small intestinal enterocytes. Plays a role in the formation of the epidermal barrier. Required for fat absorption in early embryogenesis. Has acyl-CoA ligase activity for long-chain and very-long-chain fatty acids (VLCFAs). Indirectly inhibits RPE65 via substrate competition and via production of VLCFA derivatives like lignoceroyl-CoA. Prevents light-induced degeneration of rods and cones. {ECO:0000269 PubMed:10518211, ECO:0000269 PubMed:11404000, ECO:0000269 PubMed:12821645, ECO:0000269 PubMed:15653672, ECO:0000269 PubMed:15699031, ECO:0000269 PubMed:23407971}.
Similarity: Belongs to the ATP-dependent AMP-binding enzyme family. {ECO:0000305}.
Subcellular Location: Membrane {ECO:0000305}; Multi-pass membrane protein {ECO:0000305}. Endoplasmic reticulum membrane.
Tissue Specificity: Most abundantly expressed in small intestine, brain, kidney, liver, skin and heart. In small intestine, expressed at high levels on the apical side of mature enterocytes. Highly expressed by the epithelial cells of the visceral endoderm and localized to the brush-border membrane of extraembryonic endodermal cells (at protein level). Expressed in the retinal pigment epithelium and in the retina (at protein level). Expressed in the retinal pigment epithelium and in the retina. {ECO:0000269 PubMed:10518211, ECO:0000269 PubMed:11404000, ECO:0000269 PubMed:14512415, ECO:0000269 PubMed:23407971, ECO:0000269 PubMed:9671728}.
KEGG pathways: Fat digestion and absorption; PPAR signaling pathway
Reactome pathways: Transport of fatty acids
GO function: long-chain fatty acid-CoA ligase activity (IDA); nucleotide binding (IEA); very long-chain fatty acid-CoA ligase activity (IDA)
GO process: fatty acid metabolic process (IMP); long-chain fatty acid import (IEA); long-chain fatty acid metabolic process (IDA); long-chain fatty acid transport (IMP); medium-chain fatty acid transport (IDA); response to nutrient (IEA); skin development (IMP); very long-chain fatty acid catabolic process (IDA); very long-chain fatty acid metabolic process (IDA)
GO component: brush border membrane (IDA); endoplasmic reticulum (IDA); endoplasmic reticulum membrane (IEA); integral component of membrane (IEA); microvillus (IDA); plasma membrane (IDA)
Domains: AMP-binding enzyme C-terminal domain; AMP-binding, conserved site; AMP-dependent synthetase/ligase; Lipocalin family conserved site